High-Throughput Screening of a Corynebacterium glutamicum Mutant Library on Genomic and Metabolic Level
High-Throughput Screening of a Corynebacterium glutamicum Mutant Library on Genomic and Metabolic Level. Lorenz C. Reimer, et al. PLoS One. 2014;9(2):e86799. PMC3913579, Figure 6

GDH: glutamate dehydrogenase; GS: glutamate-ammonia ligase; GOGAT: glutamate synthase; Atase: glutamate-ammonia ligase adenylyltransferase; DapD: tetrahydrodipicolinate succinylase; Ddh: diaminopimelate dehydrogenase. Dashed arrows represent more than one reaction.
